KSRP (KHSRP) binds and destabilizes mRNA

Organism: Homo sapiens
Source: Reactome R-HSA-450604; GO: regulation of mRNA stability (GO:0043488)

Part of: Regulation of mRNA stability by proteins that bind AU-rich elements

KSRP binds to AU-rich sequences in the 3' untranslated regions of mRNAs. KSRP causes the bound mRNA to be targeted for hydrolysis by recruiting exonucleases and decapping enzymes. The activity of KSRP is regulated by phosphorylation. Protein kinase B/Akt phosphorylates KSRP at serine193. The phosphorylation inhibits the ability of KSRP to destabilize mRNA. KSRP phosphorylated at serine193 binds 14-3-3zeta (YWHAZ) which causes KSRP to be retained in the nucleus.
PMID: 12704645, 16391004, 12440953

Steps, following the curated links (steps without a link are placed after those that make their inputs):

Step 1. KSRP binds AU-rich element in 3' UTR of mRNA
KSRP (KHSRP) binds AU-rich regions of target RNAs via its four K-homology (KH) domains (Syswam et al. 2005, Ruggiero et al. 2007, Garcia-Mayoral et al. 2008, Li et al. 2009, Schmidt et al. 2010).
Equation: KSRP (KHSRP) + mRNA Transcript Targeted by KSRP => KSRP:mRNA Complex
Takes place in: cytosol
Where:
  KSRP:mRNA Complex = complex of KSRP (KHSRP), mRNA Transcript Targeted by KSRP
PMID: 18684992, 19854161, 19141871, 15514971, 17437629
Follows, from another pathway: Release from the NPC and Disassembly of the mRNP (in Transport of Mature mRNA derived from an Intron-Containing Transcript)
Followed by: step 2

Step 2. KSRP recruits RNA degradation activities
KSRP (KHSRP) forms a complex with the PARN deadenylase, exosome components (3' to 5' mRNA decay), and the decapping enzyme DCP2. Tethering KSRP to a mRNA is sufficient to target the mRNA for degradation.
Equation: DCP2 + PARN + KSRP:mRNA Complex + Exosome Complex => KSRP:mRNA Degradation Complex
Takes place in: cytosol
Where:
  Exosome Complex = complex of DIS3, EXOSC3, EXOSC2, EXOSC1, Exosome Ring Hexamer
  Exosome Ring Hexamer = complex of EXOSC6, EXOSC4, EXOSC7, EXOSC5, EXOSC8(1-276), EXOSC9
  KSRP:mRNA Degradation Complex = complex of DCP2, PARN, KSRP:mRNA Complex, Exosome Complex
PMID: 11719186, 15175153, 16648466

Step 3. Protein Kinase B (AKT) phosphorylates KSRP
KSRP is phosphorylated by activated protein kinase B/AKT at serine 193 (Diaz-Moreno et al. 2009). Phosphorylation does not prevent KSRP from binding RNA.
Equation: KSRP (KHSRP) + ATP => ADP + p-S193-KHSRP
Takes place in: cytosol
Enzyme or catalyst: p-T308,S473-AKT1, protein serine/threonine kinase activity (EC 2.7.11.-)
Where:
  p-S193-KHSRP: with O-phospho-L-serine at 193
  p-T308,S473-AKT1: with O-phospho-L-threonine at 308, O-phospho-L-serine at 473
PMID: 19198587
Followed by: step 4

Step 4. p-S193-KSRP binds 14-3-3zeta in the nucleus
KSRP phosphorylated at serine193 binds 14-3-3zeta (YWHAZ) which impairs the ability of KSRP to destabilize RNA. Thus the RNAs become stabilized. KSRP is able to shuttle between the nucleus and the cytoplasm. 14-3-3zeta is nucleoplasmic. Binding of KSRP to 14-3-3zeta causes KSRP to be retained in the nucleus.
Equation: p-S193-KHSRP [cytosol] + YWHAZ [nucleoplasm] => Phosphorylated KSRP (Ser193):14-3-3zeta Complex [nucleoplasm]
Where:
  Phosphorylated KSRP (Ser193):14-3-3zeta Complex = complex of p-S193-KHSRP, YWHAZ
PMID: 19198587

Step 5. MAP kinase p38 phosphorylates KSRP
Activated MAPK p38 alpha and beta phosphorylate KSRP at threonine692. The phosphorylation interferes with the ability of KSRP to bind and destabilize RNA. Thus RNAs become stabilized.
Equation: KSRP (KHSRP) + ATP => ADP + p-T692-KHSRP
Takes place in: cytosol
Enzyme or catalyst: Phospho-MAP kinase p38 (Mg2+ cofactor), protein serine/threonine kinase activity (EC 2.7.11.-)
Where:
  p-T692-KHSRP: with O-phospho-L-threonine at 692
  Phospho-MAP kinase p38 (Mg2+ cofactor) = complex of p-p38 MAPK alpha/beta, Mg2+
  p-p38 MAPK alpha/beta = any of p-T180,Y182-MAPK11, p-T180,Y182-MAPK14
  p-T180,Y182-MAPK11: with O-phospho-L-threonine at 180, O4'-phospho-L-tyrosine at 182
  p-T180,Y182-MAPK14: with O-phospho-L-threonine at 180, O4'-phospho-L-tyrosine at 182
PMID: 16364914

Members (17): AKT1, DCP2, DIS3, EXOSC1, EXOSC2, EXOSC3, EXOSC4, EXOSC5, EXOSC6, EXOSC7, EXOSC8, EXOSC9, KHSRP, MAPK11, MAPK14, PARN, YWHAZ